Organism: Homo sapiens
Source: HGNC, mainclass

Members (21):
- AS3MT, ASMT, ASMTL, BHMT, BHMT2, CARNMT1, COMT, COMTD1, COQ3, COQ5, GAMT, GNMT, HNMT, INMT, MTR, NNMT, PEMT, PNMT, TMT1A, TMT1B, TPMT

Category: Small molecule methyltransferases